Reaction: UDP (MNXM1102128) + 1-18:3-2-16:0-digalactosyldiacylglycerol (MNXM13873) = UDP-alpha-D-galactose (MNXM1104754) + 1-(9Z,12Z-octadecadienoyl)-2-hexadecanoyl-3-beta-D-galactosyl-sn-glycerol (MNXM7974)
Not balanced or not checked.
Compounds:
- UDP (MNXM1102128; chebi:58223), C9H11N2O12P2, charge -3, SMILES O=C1C=CN([C@@H]2O[C@H](COP(=O)([O-])OP(=O)([O-])[O-])[C@@H](O)[C@H]2O)C(=O)N1
- 1-18:3-2-16:0-digalactosyldiacylglycerol (MNXM13873; metacycM:CPD-8162), C49H86O15, charge 0, SMILES CC/C=C\C/C=C\C/C=C\CCCCCCCC(=O)OC[C@H](CO[C@@H]1O[C@H](CO[C@@H]2O[C@H](CO)[C@H](O)[C@H](O)[C@H]2O)[C@H](O)[C@H](O)[C@H]1O)OC(=O)CCCCCCCCCCCCCCC
- UDP-alpha-D-galactose (MNXM1104754; chebi:66914), C15H22N2O17P2, charge -2, SMILES O=C1C=CN([C@@H]2O[C@H](COP(=O)([O-])OP(=O)([O-])O[C@H]3O[C@H](CO)[C@H](O)[C@H](O)[C@H]3O)[C@@H](O)[C@H]2O)C(=O)N1
- 1-(9Z,12Z-octadecadienoyl)-2-hexadecanoyl-3-beta-D-galactosyl-sn-glycerol (MNXM7974; slm:000500531), C43H78O10, charge 0, SMILES CCCCC/C=C\C/C=C\CCCCCCCC(=O)OC[C@H](CO[C@@H]1O[C@H](CO)[C@H](O)[C@H](O)[C@H]1O)OC(=O)CCCCCCCCCCCCCCC

The same reaction in each source database:
- ModelSEED: UDP-galactose + 1-(9Z,12Z-octadecadienoyl)-2-hexadecanoyl-3-O-beta-D-galactosyl-sn-glycerol = UDP + 2 H+ + 1-18:3-2-16:0-digalactosyldiacylglycerol

Names: Digalactosyldiacylglycerol synthase; RXN-1225.c.chlamyexp.CPD-8073_CPD-8162; digalactosyldiacylglycerol synthase
EC numbers: 2.4.1.241 (digalactosyldiacylglycerol synthase)
Source identifiers: ModelSEED rxn38932
MetaNetX MNXR182622
